Organism: Haemophilus ducreyi 35000HP
Source: RegPrecise 3
Regulator type: RNA regulatory element
Size: 4 genes in 1 operons
Method: comparative genomics reconstruction; positions are relative to the first gene's start codon

Regulated operons:
- ribD-ribE-ribBA-ribH. Element: TTAATCTTCAGGGCA... at -295 (score 108.9). Genes: ribD (HD1161): Diaminohydroxyphosphoribosylaminopyrimidine deaminase (EC 3.5.4.26) / 5-amino-6-(5-phosphoribosylamino)uracil reductase (EC 1.1.1.193); ribE (HD1162): Riboflavin synthase alpha chain (EC 2.5.1.9); ribBA (HD1163): 3,4-dihydroxy-2-butanone 4-phosphate synthase / GTP cyclohydrolase II (EC 3.5.4.25); ribH (HD1165): 6,7-dimethyl-8-ribityllumazine synthase (EC 2.5.1.9).

Regulon: FMN regulon
Biological process: Riboflavin biosynthesis
Effector: Flavin mononucleotide
Regulator family: RF00050
Regulog: FMN - Pasteurellales
